a (3R)-3-[(carboxylmethyl)amino]fatty acid (cpd44702) in ModelSEED biochemistry

formula C5H7NO4R, charge -1; SMILES *[C@H](CC(=O)[O-])[NH2+]CC(=O)[O-]

MetaCyc CPD-24907

Formed in:
- H2O + an (R)-3-[(carboxylmethyl)amino]fatty acyl-[acp] <=> H+ + ACP + a (3R)-3-[(carboxylmethyl)amino]fatty acid (rxn57592)
- H2O + Glycine + a (2E)-unsaturated fatty acyl-[acp] <=> 2 H+ + ACP + a (3R)-3-[(carboxylmethyl)amino]fatty acid (rxn58280)
Consumed in:
- O2 + 2-Oxoglutarate + a (3R)-3-[(carboxylmethyl)amino]fatty acid <=> CO2 + Succinate + a (3R)-3-{[carboxy(hydroxy)methyl]amino}fatty acid (rxn57430)
- 2 O2 + 2 2-Oxoglutarate + a (3R)-3-[(carboxylmethyl)amino]fatty acid <=> 2 H2O + 3 CO2 + 2 Succinate + a (3R)-3-isocyanyl-fatty acid (rxn58531)